btsR regulon
Escherichia coli str. K-12 substr. MG1655, Abasy Atlas

Regulator gene: DNA-binding transcriptional dual regulator BtsR

Activated targets (1):
- btsT, pyruvate:H(+) symporter: strong evidence

Repressed targets (14):
- mdh (b3236), malate dehydrogenase: weak evidence
- csgD (b1040), CsgD DNA-binding transcriptional dual regulator: weak evidence
- yobF (b1824), small protein involved in stress responses: weak evidence
- pdhR (b0113), PdhR DNA-binding transcriptional dual regulator: weak evidence
- aceF (b0115), AceF: weak evidence
- aceE (b0114), subunit of E1p component of pyruvate dehydrogenase complex: weak evidence
- csgB (b1041), curlin, minor subunit: weak evidence
- csgG (b1037), curli secretion channel: weak evidence
- csgF (b1038), curli assembly component: weak evidence
- csgE (b1039), curli transport specificity factor: weak evidence
- lpd (b0116), E3 monomer: weak evidence
- csgC (b1043), putative curli production protein: weak evidence
- cspC (b1823), stress protein, member of the CspA family: weak evidence
- csgA (b1042), curlin, major subunit: weak evidence
